Pathway: Thermogenesis - Homo sapiens (human)
KEGG pathway hsa04714
Organism: Homo sapiens (human) (Eukaryotes > Animals > Mammals > Primates)
Class: Organismal Systems > Environmental adaptation

Thermogenesis is essential for warm-blooded animals, ensuring normal cellular and physiological function under conditions of environmental challenge. Thermogenesis in brown and beige adipose tissue is mainly controlled by norepinephrine, which is released from sympathetic nervous system in response to cold or dietary stimuli. The mitochondrial uncoupling protein 1 (UCP1) is responsible for the process whereby chemical energy is converted into heat in these adipocytes. Activation of these adipocytes leads to an increase in calorie consumption and is expected to improve overweight conditions, providing a potential strategy for treating obesity and its related metabolic disorders.

Interactions and regulation
Triiodothyronine indirectly inhibits PRKAG2 group (PRKAG2, PRKAG3, PRKAA1, PRKAA2, PRKAB1, PRKAB2, PRKAG1).
PRKAG2 group indirectly inhibits L-Noradrenaline.
L-Noradrenaline activates ADRB3.
ADRB3 activates GNAS.
GNAS activates ADCY1 group (ADCY1, ADCY2, ADCY3, ADCY5, ADCY6, ADCY7, ADCY8, ADCY9, ADCY4, ADCY10).
ADCY1 group activates 3',5'-Cyclic AMP.
3',5'-Cyclic AMP activates PRKACA/PRKACB/PRKACG.
PRKACA/PRKACB/PRKACG activates PLIN1, LIPE, CREB3 group (CREB3, CREB1, CREB3L4, CREB3L2, CREB3L3, CREB3L1, CREB5), KDM3B/KDM3A and MAP3K5 by phosphorylation.
MAP3K5 activates MAP2K3 by phosphorylation.
MAP2K3 activates MAPK14 group (MAPK14, MAPK11, MAPK13, MAPK12) by phosphorylation.
MAPK14 group activates PPARGC1A and ATF2 by phosphorylation.
PPARGC1A induces expression of UCP1.
ATF2 induces expression of PPARGC1A, FGF21, ZNF516 and UCP1.
ZNF516 binds KDM1A.
KDM3B/KDM3A binds ACTL6B group (ACTL6B, ARID1B, ACTB, SMARCA2, SMARCA4, SMARCB1, SMARCC1, SMARCC2, SMARCD1, SMARCD2, SMARCD3, SMARCE1, ACTG1, DPF3, DPF1, ARID1A, ACTL6A) and PPARG.
KDM3B/KDM3A induces expression of UCP1.
ACTL6B group binds PPARG.
CREB3 group induces expression of ZNF516 and UCP1.
PLIN1 acts indirectly on LIPE.
Anandamide activates CNR1.
CNR1 inhibits ADCY1 group.
2-Arachidonoylglycerol activates CNR1.
PRDM16 binds ZNF516 and KDM1A.
Nicotine indirectly inhibits PRKAG2 group.
Estradiol-17beta indirectly inhibits PRKAG2 group.
GCG indirectly inhibits PRKAG2 group.
BMP8A/BMP8B indirectly inhibits PRKAG2 group.
Fatty acid activates UCP1.
FGF21 activates FGFR1.
FGFR1 activates FRS2.
FRS2 activates GRB2.
GRB2 activates SOS1/SOS2.
SOS1/SOS2 activates HRAS/KRAS/NRAS.
HRAS/KRAS/NRAS indirectly activates RPS6KA6 group (RPS6KA6, RPS6KA1, RPS6KA2, RPS6KA3).
RPS6KA6 group inhibits TSC1/TSC2 by phosphorylation.
TSC1/TSC2 inhibits RHEB.
RHEB activates RPTOR, MTOR and MLST8.
MTOR binds MLST8.
MTOR activates RPS6KB1/RPS6KB2 by phosphorylation.
RPS6KB1/RPS6KB2 activates RPS6 by phosphorylation.
RPS6 induces expression of UCP1 and FGF21.
RPTOR binds MTOR.
KLB binds FGFR1.
NPR1 activates 3',5'-Cyclic GMP.
3',5'-Cyclic GMP activates PRKG1/PRKG2.
PRKG1/PRKG2 activates PLIN1, LIPE and MAPK14 group by phosphorylation.
AKT1S1 inhibits RPTOR and MTOR.

Genes
NDUFC2-KCTD14 (100532726): NDUFC2-KCTD14 readthrough [K03968]
COX17 (10063): cytochrome c oxidase copper chaperone COX17 [K02260]
ATP5PD (10476): ATP synthase peripheral stalk subunit d [K02138]
CREB3 (10488): cAMP responsive element binding protein 3 [K09048]
ATP5MG (10632): ATP synthase membrane subunit g [K02140]
ADCY1 (107): adenylate cyclase 1 [K08041; EC 4.6.1.1]
107984365: cytochrome c oxidase subunit NDUFA4-like [K03948]
ADCY2 (108): adenylate cyclase 2 [K08042; EC 4.6.1.1]
FRS2 (10818): fibroblast growth factor receptor substrate 2 [K12461]
PPARGC1A (10891): PPARG coactivator 1 alpha [K07202]
ADCY3 (109): adenylate cyclase 3 [K08043; EC 4.6.1.1]
UQCR11 (10975): ubiquinol-cytochrome c reductase, complex III subunit XI [K00420]
ADCY5 (111): adenylate cyclase 5 [K08045; EC 4.6.1.1]
ADCY6 (112): adenylate cyclase 6 [K08046; EC 4.6.1.1]
ADCY7 (113): adenylate cyclase 7 [K08047; EC 4.6.1.1]
MGLL (11343): monoglyceride lipase [K01054; EC 3.1.1.23]
ADCY8 (114): adenylate cyclase 8 [K08048; EC 4.6.1.1]
ADCY9 (115): adenylate cyclase 9 [K08049; EC 4.6.1.1]
COX20 (116228): cytochrome c oxidase assembly factor COX20 [K18184]
124901481: ATP synthase subunit f, mitochondrial-like [K02130]
COX6B2 (125965): cytochrome c oxidase subunit 6B2 [K02267]
CPT1C (126129): carnitine palmitoyltransferase 1C [K08765, K19524; EC 2.3.1.21, 2.3.1.21]
NDUFA11 (126328): NADH:ubiquinone oxidoreductase subunit A11 [K03956]
CNR1 (1268): cannabinoid receptor 1 [K04277]
COX4I1 (1327): cytochrome c oxidase subunit 4I1 [K02263]
COX5B (1329): cytochrome c oxidase subunit 5B [K02265]
COX6A1 (1337): cytochrome c oxidase subunit 6A1 [K02266]
COX6A2 (1339): cytochrome c oxidase subunit 6A2 [K02266]
COX6B1 (1340): cytochrome c oxidase subunit 6B1 [K02267]
COX6C (1345): cytochrome c oxidase subunit 6C [K02268]
COX7A1 (1346): cytochrome c oxidase subunit 7A1 [K02270]
COX7A2 (1347): cytochrome c oxidase subunit 7A2 [K02270]
COX7B (1349): cytochrome c oxidase subunit 7B [K02271]
COX7C (1350): cytochrome c oxidase subunit 7C [K02272]
COX8A (1351): cytochrome c oxidase subunit 8A [K02273]
COX10 (1352): cytochrome c oxidase assembly factor heme A:farnesyltransferase COX10 [K02257; EC 2.5.1.141]
COX11 (1353): cytochrome c oxidase copper chaperone COX11 [K02258]
COX15 (1355): cytochrome c oxidase assembly factor COX15 [K02259; EC 1.17.99.9]
CPT1A (1374): carnitine palmitoyltransferase 1A [K08765; EC 2.3.1.21]
CPT1B (1375): carnitine palmitoyltransferase 1B [K08765, K19523; EC 2.3.1.21, 2.3.1.21]
CPT2 (1376): carnitine palmitoyltransferase 2 [K08766; EC 2.3.1.21]
NDUFAF6 (137682): NADH:ubiquinone oxidoreductase complex assembly factor 6 [K18163]
CREB1 (1385): cAMP responsive element binding protein 1 [K05870]
ATF2 (1386): activating transcription factor 2 [K04450]
MAPK14 (1432): mitogen-activated protein kinase 14 [K04441; EC 2.7.11.24]
CREB3L4 (148327): cAMP responsive element binding protein 3 like 4 [K09048]
KLB (152831): klotho beta [K22404]
CYC1 (1537): cytochrome c1 [K00413]
ADRB3 (155): adrenoceptor beta 3 [K04143]
COX7B2 (170712): cytochrome c oxidase subunit 7B2 [K02271]
ADCY4 (196883): adenylate cyclase 4 [K08044; EC 4.6.1.1]
ACSL1 (2180): acyl-CoA synthetase long chain family member 1 [K01897; EC 6.2.1.3]
ACSL3 (2181): acyl-CoA synthetase long chain family member 3 [K01897; EC 6.2.1.3]
ACSL4 (2182): acyl-CoA synthetase long chain family member 4 [K01897; EC 6.2.1.3]
FGFR1 (2260): fibroblast growth factor receptor 1 [K04362; EC 2.7.10.1]
KDM1A (23028): lysine demethylase 1A [K11450; EC 1.14.99.66]
ACSL6 (23305): acyl-CoA synthetase long chain family member 6 [K01897; EC 6.2.1.3]
MTOR (2475): mechanistic target of rapamycin kinase [K07203; EC 2.7.11.1]
NDUFAF3 (25915): NADH:ubiquinone oxidoreductase complex assembly factor 3 [K09008]
FGF21 (26291): fibroblast growth factor 21 [K22429]
GCG (2641): glucagon [K05259]
ATP5MGL (267020): ATP synthase membrane subunit g like [K02140]
UQCRQ (27089): ubiquinol-cytochrome c reductase complex III subunit VII [K00418]
RPS6KA6 (27330): ribosomal protein S6 kinase A6 [K04373; EC 2.7.11.1]
GNAS (2778): GNAS complex locus [K04632]
NDUFAF8 (284184): NADH:ubiquinone oxidoreductase complex assembly factor 8 [K24726]
COX18 (285521): cytochrome c oxidase assembly factor COX18 [K17797]
GRB2 (2885): growth factor receptor bound protein 2 [K04364]
COA3 (28958): cytochrome c oxidase assembly factor 3 [K18175]
NDUFAF4 (29078): NADH:ubiquinone oxidoreductase complex assembly factor 4 [K18161]
UQCR10 (29796): ubiquinol-cytochrome c reductase, complex III subunit X [K00419]
HRAS (3265): HRas proto-oncogene, GTPase [K02833]
COX8C (341947): cytochrome c oxidase subunit 8C [K02273]
BMP8A (353500): bone morphogenetic protein 8a [K16622]
NDUFS7 (374291): NADH:ubiquinone oxidoreductase core subunit S7 [K03940; EC 7.1.1.2]
KRAS (3845): KRAS proto-oncogene, GTPase [K07827]
COA6 (388753): cytochrome c oxidase assembly factor 6 [K18179]
LIPE (3991): lipase E, hormone sensitive type [K07188; EC 3.1.1.79]
MAP3K5 (4217): mitogen-activated protein kinase kinase kinase 5 [K04426; EC 2.7.11.25]
UQCRHL (440567): ubiquinol-cytochrome c reductase hinge protein like [K00416]
MT-ATP6 (4508): ATP synthase F0 subunit 6 [K02126]
MT-ATP8 (4509): ATP synthase F0 subunit 8 [K02125]
MT-CO1 (4512): cytochrome c oxidase subunit I [K02256; EC 7.1.1.9]
MT-CO2 (4513): cytochrome c oxidase subunit II [K02261]
MT-CO3 (4514): cytochrome c oxidase subunit III [K02262]
MT-CYB (4519): cytochrome b [K00412]
MT-ND1 (4535): NADH dehydrogenase subunit 1 [K03878; EC 7.1.1.2]
MT-ND2 (4536): NADH dehydrogenase subunit 2 [K03879; EC 7.1.1.2]
MT-ND3 (4537): NADH dehydrogenase subunit 3 [K03880; EC 7.1.1.2]
MT-ND4 (4538): NADH dehydrogenase subunit 4 [K03881; EC 7.1.1.2]
MT-ND4L (4539): NADH dehydrogenase subunit 4L [K03882; EC 7.1.1.2]
MT-ND5 (4540): NADH dehydrogenase subunit 5 [K03883; EC 7.1.1.2]
MT-ND6 (4541): NADH dehydrogenase subunit 6 [K03884; EC 7.1.1.2]
NDUFA1 (4694): NADH:ubiquinone oxidoreductase subunit A1 [K03945]
NDUFA2 (4695): NADH:ubiquinone oxidoreductase subunit A2 [K03946]
NDUFA3 (4696): NADH:ubiquinone oxidoreductase subunit A3 [K03947]
COXFA4 (4697): cytochrome c oxidase associated subunit FA4 [K03948]
NDUFA5 (4698): NADH:ubiquinone oxidoreductase subunit A5 [K03949]
NDUFA6 (4700): NADH:ubiquinone oxidoreductase subunit A6 [K03950]
NDUFA7 (4701): NADH:ubiquinone oxidoreductase subunit A7 [K03951]
NDUFA8 (4702): NADH:ubiquinone oxidoreductase subunit A8 [K03952]
NDUFA9 (4704): NADH:ubiquinone oxidoreductase subunit A9 [K03953]
NDUFA10 (4705): NADH:ubiquinone oxidoreductase subunit A10 [K03954]
NDUFAB1 (4706): NADH:ubiquinone oxidoreductase subunit AB1 [K03955]
NDUFB1 (4707): NADH:ubiquinone oxidoreductase subunit B1 [K03957]
NDUFB2 (4708): NADH:ubiquinone oxidoreductase subunit B2 [K03958]
NDUFB3 (4709): NADH:ubiquinone oxidoreductase subunit B3 [K03959]
NDUFB4 (4710): NADH:ubiquinone oxidoreductase subunit B4 [K03960]
NDUFB5 (4711): NADH:ubiquinone oxidoreductase subunit B5 [K03961]
NDUFB6 (4712): NADH:ubiquinone oxidoreductase subunit B6 [K03962]
NDUFB7 (4713): NADH:ubiquinone oxidoreductase subunit B7 [K03963]
NDUFB8 (4714): NADH:ubiquinone oxidoreductase subunit B8 [K03964]
NDUFB9 (4715): NADH:ubiquinone oxidoreductase subunit B9 [K03965]
NDUFB10 (4716): NADH:ubiquinone oxidoreductase subunit B10 [K03966]
NDUFC1 (4717): NADH:ubiquinone oxidoreductase subunit C1 [K03967]
NDUFC2 (4718): NADH:ubiquinone oxidoreductase subunit C2 [K03968]
NDUFS1 (4719): NADH:ubiquinone oxidoreductase core subunit S1 [K03934; EC 7.1.1.2]
NDUFS2 (4720): NADH:ubiquinone oxidoreductase core subunit S2 [K03935; EC 7.1.1.2]
NDUFS3 (4722): NADH:ubiquinone oxidoreductase core subunit S3 [K03936; EC 7.1.1.2]
NDUFV1 (4723): NADH:ubiquinone oxidoreductase core subunit V1 [K03942; EC 7.1.1.2]
NDUFS4 (4724): NADH:ubiquinone oxidoreductase subunit S4 [K03937]
NDUFS5 (4725): NADH:ubiquinone oxidoreductase subunit S5 [K03938]
NDUFS6 (4726): NADH:ubiquinone oxidoreductase subunit S6 [K03939]
NDUFS8 (4728): NADH:ubiquinone oxidoreductase core subunit S8 [K03941; EC 7.1.1.2]
NDUFV2 (4729): NADH:ubiquinone oxidoreductase core subunit V2 [K03943; EC 7.1.1.2]
NDUFV3 (4731): NADH:ubiquinone oxidoreductase subunit V3 [K03944]
NPPA (4878): natriuretic peptide A [K12334]
NPPB (4879): natriuretic peptide B [K12335]
NPR1 (4881): natriuretic peptide receptor 1 [K12323; EC 4.6.1.2]
NRAS (4893): NRAS proto-oncogene, GTPase [K07828]
COA5 (493753): cytochrome c oxidase assembly factor 5 [K18178]
ATP5F1A (498): ATP synthase F1 subunit alpha [K02132]
ATP5F1B (506): ATP synthase F1 subunit beta [K02133; EC 7.1.2.2]
ATP5F1C (509): ATP synthase F1 subunit gamma [K02136]
NDUFA13 (51079): NADH:ubiquinone oxidoreductase subunit A13 [K11353]
NDUFAF1 (51103): NADH:ubiquinone oxidoreductase complex assembly factor 1 [K18159]
COX16 (51241): cytochrome c oxidase assembly factor COX16 [K18182]
COA4 (51287): cytochrome c oxidase assembly factor 4 homolog [K18177]
ATP5F1D (513): ATP synthase F1 subunit delta [K02134]
ATP5F1E (514): ATP synthase F1 subunit epsilon [K02135]
ACTL6B (51412): actin like 6B [K11652]
PRKAG2 (51422): protein kinase AMP-activated non-catalytic subunit gamma 2 [K07200]
ATP5PB (515): ATP synthase peripheral stalk-membrane subunit b [K02127]
SIRT6 (51548): sirtuin 6 [K11416; EC 2.3.1.286]
ATP5MC1 (516): ATP synthase membrane subunit c locus 1 [K02128]
ATP5MC2 (517): ATP synthase membrane subunit c locus 2 [K02128]
ACSL5 (51703): acyl-CoA synthetase long chain family member 5 [K01897; EC 6.2.1.3]
KDM3B (51780): lysine demethylase 3B [K15601; EC 1.14.11.65]
ATP5MC3 (518): ATP synthase membrane subunit c locus 3 [K02128]
ATP5ME (521): ATP synthase membrane subunit e [K02129]
ATP5PF (522): ATP synthase peripheral stalk subunit F6 [K02131]
PLIN1 (5346): perilipin 1 [K08768]
PRKAG3 (53632): protein kinase AMP-activated non-catalytic subunit gamma 3 [K07200]
ATP5PO (539): ATP synthase peripheral stalk subunit OSCP [K02137]
NDUFB11 (54539): NADH:ubiquinone oxidoreductase subunit B11 [K11351]
PPARG (5468): peroxisome proliferator activated receptor gamma [K08530]
NDUFAF7 (55471): NADH:ubiquinone oxidoreductase complex assembly factor 7 [K18164]
PRKAA1 (5562): protein kinase AMP-activated catalytic subunit alpha 1 [K07198; EC 2.7.11.31]
PRKAA2 (5563): protein kinase AMP-activated catalytic subunit alpha 2 [K07198; EC 2.7.11.31]
PRKAB1 (5564): protein kinase AMP-activated non-catalytic subunit beta 1 [K07199]
PRKAB2 (5565): protein kinase AMP-activated non-catalytic subunit beta 2 [K07199]
PRKACA (5566): protein kinase cAMP-activated catalytic subunit alpha [K04345; EC 2.7.11.11]
PRKACB (5567): protein kinase cAMP-activated catalytic subunit beta [K04345; EC 2.7.11.11]
PRKACG (5568): protein kinase cAMP-activated catalytic subunit gamma [K04345; EC 2.7.11.11]
PRKAG1 (5571): protein kinase AMP-activated non-catalytic subunit gamma 1 [K07200]
COA1 (55744): cytochrome c oxidase assembly factor 1 [K18173]
ADCY10 (55811): adenylate cyclase 10 [K11265; EC 4.6.1.1]
KDM3A (55818): lysine demethylase 3A [K15601; EC 1.14.11.65]
PRKG1 (5592): protein kinase cGMP-dependent 1 [K07376; EC 2.7.11.12]
PRKG2 (5593): protein kinase cGMP-dependent 2 [K07376, K19477; EC 2.7.11.12, 2.7.11.12]
NDUFA12 (55967): NADH:ubiquinone oxidoreductase subunit A12 [K11352]
MAPK11 (5600): mitogen-activated protein kinase 11 [K04441; EC 2.7.11.24]
MAPK13 (5603): mitogen-activated protein kinase 13 [K04441; EC 2.7.11.24]
MAP2K3 (5606): mitogen-activated protein kinase kinase 3 [K04432; EC 2.7.12.2]
COXFA4L2 (56901): cytochrome c oxidase hypoxia associated subunit FA4L2 [K03948]
PNPLA2 (57104): patatin like domain 2, triacylglycerol lipase [K16816; EC 3.1.1.3]
ARID1B (57492): AT-rich interaction domain 1B [K11653]
RPTOR (57521): regulatory associated protein of MTOR complex 1 [K07204]
ACTB (60): actin beta [K05692]
RHEB (6009): Ras homolog, mTORC1 binding [K07208]
RPS6 (6194): ribosomal protein S6 [K02991]
RPS6KA1 (6195): ribosomal protein S6 kinase A1 [K04373; EC 2.7.11.1]
RPS6KA2 (6196): ribosomal protein S6 kinase A2 [K04373; EC 2.7.11.1]
RPS6KA3 (6197): ribosomal protein S6 kinase A3 [K04373; EC 2.7.11.1]
RPS6KB1 (6198): ribosomal protein S6 kinase B1 [K04688; EC 2.7.11.1]
RPS6KB2 (6199): ribosomal protein S6 kinase B2 [K04688; EC 2.7.11.1]
MAPK12 (6300): mitogen-activated protein kinase 12 [K04441; EC 2.7.11.24]
SDHA (6389): succinate dehydrogenase complex flavoprotein subunit A [K00234; EC 1.3.5.1]
SDHB (6390): succinate dehydrogenase complex iron sulfur subunit B [K00235; EC 1.3.5.1]
SDHC (6391): succinate dehydrogenase complex subunit C [K00236]
SDHD (6392): succinate dehydrogenase complex subunit D [K00237]
PRDM16 (63976): PR/SET domain 16 [K22410; EC 2.1.1.367]
MLST8 (64223): MTOR associated protein MLST8 [K08266]
CREB3L2 (64764): cAMP responsive element binding protein 3 like 2 [K09048]
COA7 (65260): cytochrome c oxidase assembly factor 7 [K18180]
BMP8B (656): bone morphogenetic protein 8b [K16622]
SMARCA2 (6595): SWI/SNF related BAF chromatin remodeling complex subunit ATPase 2 [K11647; EC 5.6.2.-]
SMARCA4 (6597): SWI/SNF related BAF chromatin remodeling complex subunit ATPase 4 [K11647; EC 5.6.2.-]
SMARCB1 (6598): SWI/SNF related BAF chromatin remodeling complex subunit B1 [K11648]
SMARCC1 (6599): SWI/SNF related BAF chromatin remodeling complex subunit C1 [K11649]
SMARCC2 (6601): SWI/SNF related BAF chromatin remodeling complex subunit C2 [K11649]
SMARCD1 (6602): SWI/SNF related BAF chromatin remodeling complex subunit D1 [K11650]
SMARCD2 (6603): SWI/SNF related BAF chromatin remodeling complex subunit D2 [K11650]
SMARCD3 (6604): SWI/SNF related BAF chromatin remodeling complex subunit D3 [K11650]
SMARCE1 (6605): SWI/SNF related BAF chromatin remodeling complex subunit E1 [K11651]
SOS1 (6654): SOS Ras/Rac guanine nucleotide exchange factor 1 [K03099]
SOS2 (6655): SOS Ras/Rho guanine nucleotide exchange factor 2 [K03099]
ACTG1 (71): actin gamma 1 [K05692]
TSC1 (7248): TSC complex subunit 1 [K07206]
TSC2 (7249): TSC complex subunit 2 [K07207]
UCP1 (7350): uncoupling protein 1 [K08769]
UQCRB (7381): ubiquinol-cytochrome c reductase binding protein [K00417]
UQCRC1 (7384): ubiquinol-cytochrome c reductase core protein 1 [K00414]
UQCRC2 (7385): ubiquinol-cytochrome c reductase core protein 2 [K00415]
UQCRFS1 (7386): ubiquinol-cytochrome c reductase, Rieske iron-sulfur polypeptide 1 [K00411; EC 7.1.1.8]
UQCRH (7388): ubiquinol-cytochrome c reductase hinge protein [K00416]
SLC25A20 (788): solute carrier family 25 member 20 [K15109]
NDUFAF5 (79133): NADH:ubiquinone oxidoreductase complex assembly factor 5 [K18162; EC 2.1.1.-]
DPF3 (8110): double PHD fingers 3 [K22198]
DPF1 (8193): double PHD fingers 1 [K22198]
ARID1A (8289): AT-rich interaction domain 1A [K11653]
AKT1S1 (84335): AKT1 substrate 1 [K16184]
CREB3L3 (84699): cAMP responsive element binding protein 3 like 3 [K09048]
COX4I2 (84701): cytochrome c oxidase subunit 4I2 [K02263]
COX14 (84987): cytochrome c oxidase assembly factor COX14 [K18181]
ACTL6A (86): actin like 6A [K11340]
COX19 (90639): cytochrome c oxidase assembly factor COX19 [K18183]
CREB3L1 (90993): cAMP responsive element binding protein 3 like 1 [K09048]
COX7A2L (9167): cytochrome c oxidase subunit 7A2 like [K02270]
NDUFAF2 (91942): NADH:ubiquinone oxidoreductase complex assembly factor 2 [K18160]
COX5A (9377): cytochrome c oxidase subunit 5A [K02264]
ATP5MF (9551): ATP synthase membrane subunit f [K02130]
CREB5 (9586): cAMP responsive element binding protein 5 [K09047]
ZNF516 (9658): zinc finger protein 516 [K22411]

Compounds on the reference map, across all species
ATP; NADH; ADP; CoA; Acetyl-CoA; Acyl-CoA; H+; Glycerol; Fatty acid; Diacylglycerol; L-Carnitine; Triacylglycerol; L-Noradrenaline; 3',5'-Cyclic AMP; Nicotine; 3',5'-Cyclic GMP; Estradiol-17beta; FADH2; 1-Acylglycerol; O-Acylcarnitine; Triiodothyronine; Anandamide; 2-Arachidonoylglycerol

Network elements
ADRB3-UCP1 signaling pathway (N01688): ADRB3 -> GNAS -> ADCY -> cAMP -> PKA -> JMD1A+SWI/SNF+PPARG => UCP1
mitochondrial complex - UCP1 in Thermogenesis (N01691): CxI == CxII == CxIII == CxIV == ATPase -> UCP1

Drugs
Bomedemstat (USAN/INN); Bomedemstat tosylate (USAN); Fazpilodemab (USAN/INN); Seclidemstat (USAN/INN); Seclidemstat mesylate (USAN)

Related pathways
Citrate cycle (TCA cycle); Oxidative phosphorylation; MAPK signaling pathway; cGMP-PKG signaling pathway; cAMP signaling pathway; mTOR signaling pathway; Regulation of lipolysis in adipocytes

References
Inagaki T et al. Transcriptional and epigenetic control of brown and beige adipose cell fate and function. Nat Rev Mol Cell Biol 17:480-95 (2016) doi:10.1038/nrm.2016.62
Harms M and Seale P. Brown and beige fat: development, function and therapeutic potential. Nat Med 19:1252-63 (2013) doi:10.1038/nm.3361
Boon MR et al. Peripheral cannabinoid 1 receptor blockade activates brown adipose tissue and diminishes dyslipidemia and obesity. FASEB J 28:5361-75 (2014) doi:10.1096/fj.13-247643
Merlin J et al. Could burning fat start with a brite spark? Pharmacological and nutritional ways to promote thermogenesis. Mol Nutr Food Res 60:18-42 (2016) doi:10.1002/mnfr.201500251
van Dam AD et al. Regulation of brown fat by AMP-activated protein kinase. Trends Mol Med 21:571-9 (2015) doi:10.1016/j.molmed.2015.07.003
Kooijman S et al. Neuronal Control of Brown Fat Activity. Trends Endocrinol Metab 26:657-68 (2015) doi:10.1016/j.tem.2015.09.008
Contreras C et al. Traveling from the hypothalamus to the adipose tissue: The thermogenic pathway. Redox Biol 12:854-863 (2017) doi:10.1016/j.redox.2017.04.019
Fruhbeck G et al. Regulation of adipocyte lipolysis. Nutr Res Rev 27:63-93 (2014) doi:10.1017/S095442241400002X
Tansey JT et al. The central role of perilipin a in lipid metabolism and adipocyte lipolysis. IUBMB Life 56:379-85 (2004) doi:10.1080/15216540400009968
Collins S et al. Positive and negative control of Ucp1 gene transcription and the role of beta-adrenergic signaling networks. Int J Obes (Lond) 34 Suppl 1:S28-33 (2010) doi:10.1038/ijo.2010.180
Robidoux J et al. Selective activation of mitogen-activated protein (MAP) kinase kinase 3 and p38alpha MAP kinase is essential for cyclic AMP-dependent UCP1 expression in adipocytes. Mol Cell Biol 25:5466-79 (2005) doi:10.1128/MCB.25.13.5466-5479.2005
Hattori K et al. ASK1 signalling regulates brown and beige adipocyte function. Nat Commun 7:11158 (2016) doi:10.1038/ncomms11158
Abe Y et al. JMJD1A is a signal-sensing scaffold that regulates acute chromatin dynamics via SWI/SNF association for thermogenesis. Nat Commun 6:7052 (2015) doi:10.1038/ncomms8052
Dempersmier J et al. Cold-inducible Zfp516 activates UCP1 transcription to promote browning of white fat and development of brown fat. Mol Cell 57:235-46 (2015) doi:10.1016/j.molcel.2014.12.005
Sambeat A et al. LSD1 Interacts with Zfp516 to Promote UCP1 Transcription and Brown Fat Program. Cell Rep 15:2536-49 (2016) doi:10.1016/j.celrep.2016.05.019
Villarroya F et al. Transcriptional regulation of the uncoupling protein-1 gene. Biochimie 134:86-92 (2017) doi:10.1016/j.biochi.2016.09.017
Cao W et al. p38 mitogen-activated protein kinase is the central regulator of cyclic AMP-dependent transcription of the brown fat uncoupling protein 1 gene. Mol Cell Biol 24:3057-67 (2004) doi:10.1128/MCB.24.7.3057-3067.2004
Hondares E et al. Thermogenic activation induces FGF21 expression and release in brown adipose tissue. J Biol Chem 286:12983-90 (2011) doi:10.1074/jbc.M110.215889
Yao L et al. Cold-Inducible SIRT6 Regulates Thermogenesis of Brown and Beige Fat. Cell Rep 20:641-654 (2017) doi:10.1016/j.celrep.2017.06.069
Klingenberg M. UCP1 - A sophisticated energy valve. Biochimie 134:19-27 (2017) doi:10.1016/j.biochi.2016.10.012
Bertholet AM and Kirichok Y. UCP1: A transporter for H(+) and fatty acid anions. Biochimie 134:28-34 (2017) doi:10.1016/j.biochi.2016.10.013
Betz MJ and Enerback S. Targeting thermogenesis in brown fat and muscle to treat obesity and metabolic disease. Nat Rev Endocrinol 14:77-87 (2018) doi:10.1038/nrendo.2017.132
Tseng YH et al. Cellular bioenergetics as a target for obesity therapy. Nat Rev Drug Discov 9:465-82 (2010) doi:10.1038/nrd3138
Fenzl A and Kiefer FW. Brown adipose tissue and thermogenesis. Horm Mol Biol Clin Investig 19:25-37 (2014) doi:10.1515/hmbci-2014-0022
Minard AY et al. mTORC1 Is a Major Regulatory Node in the FGF21 Signaling Network in Adipocytes. Cell Rep 17:29-36 (2016) doi:10.1016/j.celrep.2016.08.086
Fisher FM et al. FGF21 regulates PGC-1alpha and browning of white adipose tissues in adaptive thermogenesis. Genes Dev 26:271-81 (2012) doi:10.1101/gad.177857.111
Zois NE et al. Natriuretic peptides in cardiometabolic regulation and disease. Nat Rev Cardiol 11:403-12 (2014) doi:10.1038/nrcardio.2014.64
Indiveri C et al. The mitochondrial carnitine/acylcarnitine carrier: function, structure and physiopathology. Mol Aspects Med 32:223-33 (2011) doi:10.1016/j.mam.2011.10.008
McCoin CS et al. Acylcarnitines--old actors auditioning for new roles in metabolic physiology. Nat Rev Endocrinol 11:617-25 (2015) doi:10.1038/nrendo.2015.129
Ohtomo T et al. Chronic high-fat feeding impairs adaptive induction of mitochondrial fatty acid combustion-associated proteins in brown adipose tissue of mice. Biochem Biophys Rep 10:32-38 (2017) doi:10.1016/j.bbrep.2017.02.002
